EC 6.3.2.31: coenzyme F420-0:L-glutamate ligase

Class: Ligases (EC 6.-.-.-) > Forming carbon-nitrogen bonds (EC 6.3.-.-) > Acid--amino-acid ligases (peptide synthases) (EC 6.3.2.-)
Reaction catalysed:
- oxidized coenzyme F420-0 + GTP + L-glutamate = oxidized coenzyme F420-1 + GDP + phosphate + H(+)
Rhea reactions: oxidized coenzyme F420-0 + GTP + L-glutamate = oxidized coenzyme F420-1 + GDP + phosphate + H(+) (RHEA:30555)
Comments:
- This protein catalyzes the successive addition of two glutamate residues to factor F420 (coenzyme F420) by two distinct and independent reactions.
- In the reaction described here the enzyme attaches a glutamate via its alpha-amine group to F420-0.
- In the second reaction (EC 6.3.2.34) it catalyzes the addition of a second L-glutamate residue to the gamma-carboxyl of the first glutamate.
Cofactors recorded on its proteins: Mg(2+) (29), Mn(2+) (29), K(+) (29)
Pathways recorded on its proteins:
- Cofactor biosynthesis; coenzyme F420 biosynthesis (29)

Swiss-Prot proteins (29 in 29 organisms):
- Archaeoglobus fulgidus (strain ATCC 49558 / DSM 4304 / JCM 9628 / NBRC 100126 / VC-16): cofE (O28028)
- Haloarcula marismortui (strain ATCC 43049 / DSM 3752 / JCM 8966 / VKM B-1809) (Halobacterium marismortui): cofE (Q5UZQ7)
- Halobacterium salinarum (strain ATCC 29341 / DSM 671 / R1): cofE (B0R870)
- Halobacterium salinarum (strain ATCC 700922 / JCM 11081 / NRC-1) (Halobacterium halobium): cofE (Q9HME1)
- Halorubrum lacusprofundi (strain ATCC 49239 / DSM 5036 / JCM 8891 / ACAM 34): cofE (B9LPH6)
- Kitasatospora aureofaciens (Streptomyces aureofaciens): fbiB (Q75UN0)
- Methanocaldococcus jannaschii (strain ATCC 43067 / DSM 2661 / JAL-1 / JCM 10045 / NBRC 100440) (Methanococcus jannaschii): cofE (Q58178)
- Methanococcus maripaludis (strain C6 / ATCC BAA-1332): cofE (A9AB07)
- Methanococcus maripaludis (strain C7 / ATCC BAA-1331): cofE (A6VFM8)
- Methanococcus maripaludis (strain DSM 14266 / JCM 13030 / NBRC 101832 / S2 / LL): cofE (Q6LYQ1)
- Methanopyrus kandleri (strain AV19 / DSM 6324 / JCM 9639 / NBRC 100938): cofE (Q8TWR1)
- Methanosarcina acetivorans (strain ATCC 35395 / DSM 2834 / JCM 12185 / C2A): cofE (Q8TUD3)
- Methanosarcina barkeri (strain Fusaro / DSM 804): cofE (Q46E62)
- Methanosarcina mazei (strain ATCC BAA-159 / DSM 3647 / Goe1 / Go1 / JCM 11833 / OCM 88) (Methanosarcina frisia): cofE (Q8PX01)
- Methanothermobacter thermautotrophicus (strain ATCC 29096 / DSM 1053 / JCM 10044 / NBRC 100330 / Delta H) (Methanobacterium thermoautotrophicum): cofE (O27098)
- Mycobacterium avium (strain 104): fbiB (A0QKC8)
- Mycobacterium bovis (strain ATCC BAA-935 / AF2122/97): fbiB (Q7TWV3)
- Mycobacterium bovis (strain BCG / Pasteur 1173P2): fbiB (A1KNR4)
- Mycobacterium bovis (strain BCG / Tokyo 172 / ATCC 35737 / TMC 1019): fbiB (C1AH36)
- Mycobacterium leprae (strain TN): fbiB (Q9CCK2)
- Mycobacterium tuberculosis (strain ATCC 25177 / H37Ra): fbiB (A5U7T6)
- Mycobacterium tuberculosis (strain ATCC 25618 / H37Rv): fbiB (P9WP79)
- Mycobacterium tuberculosis (strain CDC 1551 / Oshkosh): fbiB (P9WP78)
- Mycolicibacterium paratuberculosis (strain ATCC BAA-968 / K-10) (Mycobacterium paratuberculosis): fbiB (Q73UJ3)
- Mycolicibacterium smegmatis (strain ATCC 700084 / mc(2)155) (Mycobacterium smegmatis): fbiB (A0QTG1)
- Natronomonas pharaonis (strain ATCC 35678 / DSM 2160 / CIP 103997 / JCM 8858 / NBRC 14720 / NCIMB 2260 / Gabara) (Halobacterium pharaonis): cofE (Q3ITB6)
- Nocardia farcinica (strain IFM 10152): fbiB (Q5YQS0)
- Streptomyces avermitilis (strain ATCC 31267 / DSM 46492 / JCM 5070 / NBRC 14893 / NCIMB 12804 / NRRL 8165 / MA-4680): fbiB (Q82DE3)
- Streptomyces coelicolor (strain ATCC BAA-471 / A3(2) / M145): fbiB (Q9KZK8)
